Regulon: Cobalamin regulon
Organism: Klebsiella pneumoniae subsp. pneumoniae MGH 78578
Source: RegPrecise 3
Regulator type: RNA regulatory element
Size: 21 genes in 2 operons
Method: comparative genomics reconstruction; positions are relative to the first gene's start codon
Biological process: Cobalamin biosynthesis
Effector: Adenosylcobalamin
Regulator family: RF00174
Regulog: Cobalamin - Enterobacteriales

Regulated operons:
Operon cbiA-cbiB-cbiC-cbiD-cbiE-cbiT-cbiF-cbiG-cbiH-cbiJ-cbiK-cbiL-cbiM-cbiN-cbiQ-cbiO-cbiP-cobU-cobT
  Element: TCGGCGAAACAAACC... at -194 (score 91.1)
  cbiA (KPN_03200): Cobyrinic acid A,C-diamide synthase
  cbiB (KPN_03199): Adenosylcobinamide-phosphate synthase
  cbiC (KPN_03198): Cobalt-precorrin-8x methylmutase (EC 5.4.1.2)
  cbiD (KPN_03197): Cobalt-precorrin-6 synthase, anaerobic
  cbiE (KPN_03196): Cobalt-precorrin-6y C5-methyltransferase (EC 2.1.1.-)
  cbiT (KPN_03195): Cobalt-precorrin-6y C15-methyltransferase [decarboxylating] (EC 2.1.1.-)
  cbiF (KPN_03194): Cobalt-precorrin-4 C11-methyltransferase (EC 2.1.1.133)
  cbiG (KPN_03193): Cobalamin biosynthesis protein CbiG
  cbiH (KPN_03192): Cobalt-precorrin-3b C17-methyltransferase
  cbiJ (KPN_03191): Cobalt-precorrin-6x reductase (EC 1.3.1.54)
  cbiK (KPN_03190): Sirohydrochlorin cobaltochelatase CbiK (EC 4.99.1.3)
  cbiL (KPN_03189): Cobalt-precorrin-2 C20-methyltransferase (EC 2.1.1.130)
  cbiM (KPN_03188): Substrate-specific component CbiM of cobalt ECF transporter
  cbiN (KPN_03187): Additional substrate-specific component CbiN of cobalt ECF transporter
  cbiQ (KPN_03186): Transmembrane component CbiQ of energizing module of cobalt ECF transporter
  cbiO (KPN_03185): ATPase component CbiO of energizing module of cobalt ECF transporter
  cbiP (KPN_03184): Cobyric acid synthase
  cobU (KPN_03183): Adenosylcobinamide-phosphate guanylyltransferase (EC 2.7.7.62)
  cobT (KPN_03182): Nicotinate-nucleotide--dimethylbenzimidazole phosphoribosyltransferase (EC 2.4.2.21)
Operon btuB-murI
  Element: TGTAGCATTCGCCTA... at -251 (score 84.2)
  btuB (KPN_04255): Outer membrane vitamin B12 receptor BtuB
  murI (KPN_04256): Glutamate racemase (EC 5.1.1.3)
